Relations of Homo sapiens heparan sulfate alpha-D-glucosaminide in HumanCyc, through Pathway Commons
The pairs below are inferred automatically from reactions and complexes. Any citations are for those, not for the pair itself.

heparan sulfate alpha-D-glucosaminide is used to produce coenzyme A(4-); heparan sulfate N-acetyl-alpha-D-glucosaminide.
heparan sulfate alpha-D-glucosaminide reacts with acetyl-CoA(4-).